Candidate Homo sapiens genes, from OCR of the figure and alias matching: NAPA, MYD88, IL1B

Caption: Schematic diagram of the NF-κβ pathway and the inhibitory effect of various alkyl nitrate N-Aryl Piperamide on NF-κβ translocation and COX-2 function. Membrane receptors including TLRs, tumor TNFR, IL-1R and RAGE recognize stimuli like PAMPs, DAMPs and cytokines which activate proteins such as TNF associated factors (TRAF) and myeloid differentiation primary response protein 88 (MyD88). TRAF and MyD88 activate protein kinases such as MAPK such as ERK1/2, NIK, TAK1, and IRAK. These kinases cause phosphorylation of IkB-α via activating IkB kinases (IKKα, IKKβ and IKKγ). This process causes the breakage the IkB- NF-κβ complex and nuclear translocation of NF-κβ to binds to specific DNA. Neuclear translocationmotivate the expression of pro-inflammatory cytokines, inflammatory cytokines, adhesion molecules, Cyclooxygenase-2 and iNOS. Alkyl nitrate N-aryle piperamides (NAPA-ONO2) release and increase the amount of NO in site of inflammation. High amount of NO results in accetylation protection of Lys221 & Lys218 of ReIA, Stabilization of NF-KB via decreasing phosphorylation of IkB by S-nitrosylation of Cys179 of IKKB and Interfere transient degradation of IKB-α , in turn, inhibiting the IkB- NF-κβ complex breakage, ceasing the NF-κβ translocation and reducing or completely stopping the pro-inflammatory and inflammatory cytokines expression. Additionaly NAPA itself is capable to interact with COX-2 enzyme and inhibit it directly. Figure has been modified from Fihuera-Losada et al., 2014 (doi: 10.3389/fnmol.2015.00024).
Paper: Impact of novel N-aryl piperamide NO donors on NF-κB translocation in neuroinflammation: rational drug-designing synthesis and biological evaluation. Sajad Shahbazi, et al. Innate Immun. 2018 Jan;24(1):24-39. PMC6830765, F1
Pathway figure: NFKB pathway and the inhibitory effect of various alkyl nitrate N-Aryl Piperamide on NFKB translocation and COX-2 function
